Organisms with evidence: Arabidopsis thaliana, Catharanthus roseus, Chrysosplenium americanum, Eustoma grandiflorum, Flaveria bidentis, Flaveria chlorifolia, Medicago sativa, Petunia x hybrida, Pisum sativum, Pueraria montana, Sesbania rostrata, Vigna radiata
Source: PlantCyc 17.0

Reactions in order (part 6 of 6):
46. kaempferol + a reduced [NADPH-hemoprotein reductase] + dioxygen => quercetin + an oxidized [NADPH-hemoprotein reductase] + H2O (EC 1.14.14.82)
   enzyme: kaempferol 3'-monooxygenase [Oryza sativa], encoded by CYP75B3 (Os10g0320100); evidence: PMID 18726614. Note: The CYP75B3 gene of rice was considered a candidate for encoding EC 1.14.14.82, flavonoid 3′-monooxygenase, based on its homology to well-characterized ortholog from sorghum (82.8% identitiy). The gene was PCR-amplified from a cDNA clone and transformed into an Arabidopsis tt7 mutants, which are defective in this function, for complementation analysis. Transgenic tt7 mutants accumulate kaempferol as the major flavonol, but the recombinant strain over-expressing the rice gene accumulated quercetin as the major flavonol, indicating that CYP75B3 encodes an EC 1.14.14.82, flavonoid 3′-monooxygenase.
   enzyme: kaempferol 3'-monooxygenase [Malus domestica], encoded by F3'HI; evidence: PMID 20357139. Note: Genes encoding flavonoid 3'-monooxygenases have been identified, isolated and cloned from the genomic DNA of Malus domestica. Two genes, designated F3'HI and F3'HIIb have been functionally characterized through their ectopic expression in.Arabidopsis thaliana and Nicotiana tobaccum. They both share 91% and 94% sequence identity on nucleotide and amino acid level, respectively. The flavonoid 3'-monooxygenase (F3'HI) was expressed in an Arabidopsis mutant (tt7-1) which lacks flavonoid 3'-hydroxylase activity. It could been shown that the transgenic Arabidopsis line accumulated a high level of quercetin which was not found in the Arabidopsis mutant line (tt7-1) at all and was 4 times higher than in the Arabidopsis wild type. In addition the ectopic expression of the Malus F'3HI gene in flowers of Nicotiana tobaccum also showed a much higher accumulation of quercetin and lower amounts of kaempferol than in the wild type of tobacco. These results strongly point to the molecular function of F3'HI as a kaempferol 3'-monooxygenase which catalyzes the 3'-hydroxylation of kaempferol to yield quercetin. F3'HI was coordinately expressed with other genes of the anthocyanidin pathway indicating its functional involvement. It was also shown that the gene F3'HI was expressed in all organs, e.g. leaves, flowers, and fruits but was expressed to a much higher extend in red-colored cultivars than in yellow cultivars of the same species. The fully functional assignment of F3'HI as a kaempferol 3'-monooxygenase involved in anthocyanidin biosynthesis remains to be demonstrated utilizing corresponding biochemical assays
   enzyme: kaempferol 3'-monooxygenase [Malus domestica], encoded by F3'HIIb; evidence: PMID 20357139. Note: Genes encoding flavonoid 3'-monooxygenases have been identified, isolated and cloned from the genomic DNA of Malus domestica. Two genes, designated F3'HI and F3'HIIb have been functionally characterized through their ectopic expression in.Arabidopsis thaliana and Nicotiana tobaccum. They both share 91% and 94% sequence identity on nucleotide and amino acid level, respectively. The flavonoid 3'-monooxygenase (F3'HIIb) was expressed in an Arabidopsis mutant (tt7-1) which lacks flavonoid 3'-hydroxylase activity. It could been shown that the transgenic Arabidopsis line accumulated a high level of quercetin which was not found in the Arabidopsis mutant line (tt7-1) at all and was 2.4 times higher than in the Arabidopsis wild type. In addition the ectopic expression of the Malus F'3HIIb gene in flowers of Nicotiana tobaccum also showed a much higher accumulation of quercetin and lower amounts of kaempferol than in the wild type of tobacco. However, F3'HIIb had a much lower concentration of kaempferol than F3'HI which might point to a divergence between the two genes. These results strongly point to the molecular function of F3'HIIb as a kaempferol 3'-monooxygenase which catalyzes the 3'-hydroxylation of kaempferol to yield quercetin. F3'HIIb was coordinately expressed with other genes of the anthocyanidin pathway indicating its functional involvement. It was also shown that the gene F3'HIIb was expressed in all organs, e.g. leaves, flowers, and fruits but was expressed to a much higher extend in red-colored cultivars than in yellow cultivars of the same species. The fully functional assignment of F3'HIIb as a kaempferol 3'-monooxygenase involved in anthocyanidin biosynthesis awaits further confirmation utilizing corresponding biochemical assays.

Genes (108): ANS/FLS, FLS, FLS1, LjContig00222g0010297, Glyma.02G104600, Glyma.02G105300, UGT73B4, UGT73G1, UGT71D1, Glyma.12G058302, Lj3g0021326, Glyma.06G206700, LjContig00155g0000309, LjContig00155g0013494, Glyma.11G134300, UGT73B3, Lj4g0025345, UGT89B1, Lj1g0007161, UF3GT2, F3OGT, Glyma.02G104800, LjContig00155g0015810, Lj4g0004361, FGT, Lj6g0021042, UGT76E2, LjContig00155g0015949, Glyma.03G187600, Glyma.U031524, Lj1g0010913, Glyma.14G046500, Lj4g0013360, UGT76E1, UGT71C3, LjContig00155g0014724, UGT71C4, Glyma.01G067100, UGT78D2, LjContig00155g0003088, UGT88A1, UGT71B5, UGT72B3, UGT76E12, UGT78D3, UGT76E11, UGT73B2, UGT73C6, Lj2g0010208, UGT71B8, Glyma.02G104700, UGT73B5, Glyma.09G128400, UGT71C5, UGT78D1, UGT73B1, Lj5g0002064, UGT71C2, Glyma.16G176000, UGT71B1, UGT74F1, Lj1g0019313, Lj1g0015449, Glyma.08G125600, UGT71C1, Glyma.10G062600, Glyma.19G187000, Glyma.19G187700, Glyma.19G187100, Glyma.10G062300, UGT73C5, Glyma.03G187200, Lj5g0020897, Lj1g0026479, AT2G26480, Glyma.19G187500, Lj4g0022296, Glyma.10G262700, Glyma.17G166500, Glyma.19G187400, Glyma.03G187400, Glyma.18G274400, Lj1g0005780, UGT84B1, Glyma.11G000500, UGT3, UGT89C1, UGT73J1, G-27147, ROMT-9, ROMT-15, OMT2, AT4G26220, MOMT1, OMT1, SOMT-9, MOMT3, LOC_Os08g06100, AT3G45070, AJ011862, Zm00001d017077, POPTR_0006s03180, Ht1, CYP75B1, CrOMT2, CYP75B3, F3'HI, F3'HIIb

The pathway described above is: superpathway of flavones and derivatives biosynthesis (part 6 of 6)
